Level of organisation: Individual
Component: process porphyria (MP:0005654), action increased
Upstream events: Accumulation, Highly carboxylated porphyrins
Taxa (evidence): rats (high), mouse (high), human (high), herring gull (high), chicken (high), Japanese quail (high)
Life stages: Juvenile (high), Adult (high)
Sex: Unspecific (moderate)

Name: Uroporphyria
Key event 369, AOP-Wiki

Part of:
- Aryl hydrocarbon receptor activation leading to uroporphyria (AOP 131, as adverse outcome)

How it works:
Figure 1: The heme biosynthetic pathway. Deficiency in a particular gene along the pathway results in the indicated form of porphyria: 8 separate disorders that are characterized by hepatic accumulation and increased excretion of porphyrins. Source: Frank, J., and Poblete-Gutierrez, P. (2010) Porphyria cutanea tarda--when skin meets liver. Best. Pract. Res. Clin Gastroenterol. 24 (5), 735-745.
Porphyria is a disorder in which the disturbance of heme biosynthesis results in accumulation and excretion of porphyrins[1]. A variety of porphyrias exist depending on which enzyme in the pathway is deficient (Figure 1). In the case of chemically induced urporphyria, uroporphyrinogen decarboxylase (UROD), which converts uroporphyrinogen to coproporphyrinogen, is inhibited. In humans, this disorder is known as porphyria cutanea tarda and may be caused by chemical exposure or a hereditary deficiency in UROD[4]. The accumulation of porphyrins in the liver causes cirrhosis, mild fatty infiltration, patchy focal necrosis, and inflammation of portal tracts. When the activity of UROD is reduced to less than 30% of normal, the disorder manifests as an overt skin disease; the accumulation of porphyrins in the skin causes photosensitization that is characterized by fragile skin, superficial erosions, sub-epidermal bullae, hypertrichosis, patchy pigmentation and scarring[5].

How it is measured or detected:
Porphyria is easily confirmed through a urinary or fecal analysis to measure the levels and pattern of excreted porphyrins. Samples are quantified using a high-performance liquid chromatograph equipped with a fluorescence detector[6]. Frank and Poblete-Gutiérrez[4] illustrate how the types of porphyria can be differentiated by the relative abundance of different porphyrins (Figure 2). Uroporphyria is the animal model equivalent to human porphyria cutanea tarda [5]
Figure 2: Biochemical characteristics of the porphyrias in urine, stool, and blood (plasma and erythrocytes). Source: http://www.mayomedicallaboratories.com/articles/communique/2015/03-porphyria-testing/; Accessed December 9, 2015

Taxonomic applicability:
Chemical-induced uroporphyria has only been detected in birds[7][1][8] and mammals[5] , including an accidental outbreak in humans due to hexachlorobenzen-contaminated grain in the 1950s[9]. Fish are less susceptible to chemical-induced uroporphyria, but elevated levels of highly carboxylated porphyrins (HCP) have been documented in highly contaminated environments[10].

References:
- ↑ 1.0 1.1 Kennedy, S. W., and Fox, G. A. (1990). Highly carboxylated porphyrins as a biomarker of polyhalogenated aromatic hydrocarbon exposure in wildlife: Confirmation of their presence in Great Lakes herring gull chicks in the early 1970s and important methodological details. Chemosphere 21, 407-415.
- ↑ Rifkind, A. B. (2006). CYP1A in TCDD toxicity and in physiology - With particular reference to CYP dependent arachidonic acid metabolism and other endogenous substrates. Drug Metabolism Reviews 38, 291-335.
- ↑ Smith, A. G., Clothier, B., Carthew, P., Childs, N. L., Sinclair, P. R., Nebert, D. W., and Dalton, T. P. (2001). Protection of the Cyp1a2(-/-) null mouse against uroporphyria and hepatic injury following exposure to 2,3,7,8-tetrachlorodibenzo-p-dioxin. Toxicol.Appl.Pharmacol. 173, 89-98.
- ↑ 4.0 4.1 Frank, J., and Poblete-Gutierrez, P. (2010) Porphyria cutanea tarda--when skin meets liver. Best. Pract. Res. Clin Gastroenterol. 24(5), 735-745.
- ↑ 5.0 5.1 5.2 Smith, A. G., and Elder, G. H. (2010) Complex gene-chemical interactions: hepatic uroporphyria as a paradigm. Chem. Res. Toxicol. 23 (4), 712-723.
- ↑ Kennedy, S. W., Wigfield, D. C., and Fox, G. A. (1986). Tissue porphyrin pattern determination by high-speed high-performance liquid chromatography. Anal. Biochem. 157 (1), 1-7.
- ↑ Fox, G. A., Norstrom, R. J., Wigfield, D. C., and Kennedy, S. W. (1988) Porphyria in herring gulls: A biochemical response to chemical contamination of great lakes food chains. ‘’Environmental Toxicology and Chemistry’’ ‘’’7’’’ (10), 831-839
- ↑ Kennedy, S. W., Fox, G. A., Trudeau, S. F., Bastien, L. J., and Jones, S. P. (1998) Highly carboxylated porphyrin concentration: A biochemical marker of PCB exposure in herring gulls. Marine Environmental Research 46 (1-5), 65-69.
- ↑ Cripps, D. J., Peters, H. A., Gocmen, A., and Dogramici, I. (1984) Porphyria turcica due to hexachlorobenzene: a 20 to 30 year follow-up study on 204 patients. Br. J Dermatol. 111 (4), 413-422.
- ↑ Wainwright, J. S., Hopkins, K. M., Bums Jr., T.A., and Di Giulio, R. T. (1995) Investigation of potential biomarkers of exposure to bleached kraft mill effluent in North Carolina rivers. Durham, NC.
- ↑ Lorenzen, A., Shutt, J. L., and Kennedy, S. W. (1997b). Sensitivity of common tern (Sterna hirundo) embryo hepatocyte cultures to CYP1A induction and porphyrin accumulation by halogenated aromatic hydrocarbons and common tern egg extracts. Archives of Environmental Contamination and Toxicology 32, 126-134.
- ↑ Lorenzen, A., and Kennedy, S. W. (1995). Sensitivities of Chicken and Pheasant Embryos and Cultured Embryonic Hepatocytes to Cytochrome P4501A Induction and Porphyrin Accumulation by TCDD, TCDF and PCBs. Organohalogen Compounds 25, 65-68.
- ↑ Farmahin, R., Manning, G. E., Crump, D., Wu, D., Mundy, L. J., Jones, S. P., Hahn, M. E., Karchner, S. I., Giesy, J. P., Bursian, S. J., Zwiernik, M. J., Fredricks, T. B., and Kennedy, S. W. (2013b). Amino acid sequence of the ligand binding domain of the aryl hydrocarbon receptor 1 (AHR1) predicts sensitivity of wild birds to effects of dioxin-like compounds. Toxicol.Sci. 131, 139-152.
- ↑ Head, J. A., Hahn, M. E., and Kennedy, S. W. (2008). Key amino acids in the aryl hydrocarbon receptor predict dioxin sensitivity in avian species. Environ.Sci.Technol. 42, 7535-7541.
- ↑ Manning, G. E., Farmahin, R., Crump, D., Jones, S. P., Klein, J., Konstantinov, A., Potter, D., and Kennedy, S. W. (2012). A luciferase reporter gene assay and aryl hydrocarbon receptor 1 genotype predict the embryolethality of polychlorinated biphenyls in avian species. Toxicol.Appl.Pharmacol. 263, 390-399.